Variant: PRPH2 mutation
KEGG variant 5961v1, Homo sapiens
Type: Loss of function
Gene: PRPH2  peripherin 2

Variations:
* mutations; OmimVar: 179605

Networks:
* Cytoskeleton in neurons (nt06541)

Diseases:
* Retinitis pigmentosa (H00527)
* Vitelliform macular dystrophy (H00814)
* Central areolar choroidal dystrophy (H01768)
* Pattern dystrophies of the retinal pigment epithelium (H01890)

References:
* Conley SM and Naash MI. Gene therapy for PRPH2-associated ocular disease: challenges and prospects. Cold Spring Harb Perspect Med 4:a017376 (2014) doi:10.1101/cshperspect.a017376
